Curated chemical-gene interactions, Comparative Toxicogenomics Database
Organism: Mesocricetus auratus

The compound results in increased mutagenesis of gene:
- HPRT1 (PMID 10728588)

Compound: 4-hydroxyestrone (MeSH C026418)
